Pathway figure: Pathogenesis of fibrosis: After tissue injury, immune cells (mainly macrophages) are activated and release cytokines (e
Paper: Physical Exercise: A Promising Treatment Against Organ Fibrosis. Xiaojie Ma, et al. Int J Mol Sci. 2025 Jan;26(1). PMC11720236, F1
Automatic matches of the figure's words to Homo sapiens gene names (unchecked): CTNNB1, SMAD2, SMAD3, SMAD4

Caption: The pathogenesis of fibrosis: After tissue injury, immune cells (mainly macrophages) are activated and release cytokines (e.g., IL-4, IL-13, PDGF, TGF-β, etc.). Through signaling pathways such as TGF-β/Smad and Wnt/β-catenin, fibroblasts are transformed into myofibroblasts, and myofibroblasts produce a large amount of ECM, leading to the generation of fibrosis. IL-4: interleukin-4; IL-13: interleukin-13; IL-1β: interleukin-1β; TGF-β: transforming growth factor-β; smad: small mother decapentaplegic protein; PDGF: platelet-derived growth factor-D; ERK: extracellular signal-regulated kinase; p38: p38 mitogen-activated protein kinases; JNK: c-Jun N-terminal kinases; TAK1: transforming growth factor-β (TGF-β)-activated kinase 1; α-SMA: α-smooth muscle actin; COL1: Collagen 1; COL3: Collagen 3; MMP: matrix metallopeptidase; TIMP-1: tissue inhibitor of metal protease1. Created with Figdraw (www.figdraw.com), license ID: TTWOW4366f
